Caption: CFTR is essential for the occurrence of bicarbonate-dependent capacitation events. In human sperm a fast and transient HCO3− influx occurs when sperm encounter high extracellular bicarbonate concentration in the seminal plasma at ejaculation. This transient raise in HCO3− concentration may stimulate the ADCY10, resulting in cAMP production and in an increase in the basal PKA activity to phosphorylate and activate CFTR (1). The sustained HCO3− (2) responsible of PKA activation or pHi changes could be transported either directly by CFTR or indirectly, by providing a recycling pathway for Cl−/HCO3− cotransporters associated with this channel (3). CFTR modulation of Em could be explained by its influence on HCO3− transport, or by its association with other transporters like ENaC (3). Because pHi, Em and CFTR activity depend on PKA, we propose a connecting-loop between PKA and CFTR activity in human sperm.
Paper: Essential role of CFTR in PKA-dependent phosphorylation, alkalinization and hyperpolarization during human sperm capacitation. Lis C. Puga Molina, et al. J Cell Physiol. ;232(6):1404-1414. PMC5548537, F6
Pathway figure: Essential role of CFTR in PKA-dependent phosphorylation, alkalinization and hyperpolarization during human sperm capacitation
